One subsystem of OptFlux repository model iCyh755, a genome-scale metabolic model of an organism that the file does not name: 11 reactions and 16 genes.
The model file names no subsystems; reactions are grouped by the subsystem or pathway that their identifiers have in BiGG, VMH, KEGG or MetaCyc, so a group may be only a fragment of its pathway.

1. Chorismate hydroxymutase, EC 5.4.99.6
   Chorismate ⇌ Isochorismate  (cytosol)
   Genes: Cyan8802_1547

2. 2-succinyl-5-enolpyruvyl-6-hydroxy-3-cyclohexene-1-carboxylate, EC 2.2.1.9
   2-Oxoglutarate + H+ + Isochorismate → CO2 + 2-Succinyl-5-enolpyruvyl-6-hydroxy-3-cyclohexene-1-carboxylate  (cytosol)
   Genes: Cyan8802_1029

3. 2-succinyl-6-hydroxy-2,4-cyclohexadiene-1-carboxylate synthase, EC 4.2.99.20
   2-Succinyl-5-enolpyruvyl-6-hydroxy-3-cyclohexene-1-carboxylate → Pyruvate + SHCHC  (cytosol)
   Genes: Cyan8802_3029

4. O-succinylbenzoate-CoA synthase, EC 4.2.1.113
   SHCHC → H2O + Succinylbenzoate  (cytosol)
   Genes: Cyan8802_1236

5. O-Succinylbenzoate:CoA ligase (AMP-forming), EC 6.2.1.26
   ATP + CoA + Succinylbenzoate → PPi + AMP + Succinylbenzoyl-CoA  (cytosol)
   Genes: Cyan8802_1235

6. L-Tyrosine:2-oxoglutarate aminotransferase, EC 2.6.1.5
   2-Oxoglutarate + L-Tyrosine ⇌ L-Glutamate + p-hydroxyphenylpyruvate  (cytosol)
   Genes: Cyan8802_2382 or Cyan8802_1499 or Cyan8802_1225

7. 4-Hydroxyphenylpyruvate:oxygen oxidoreductase, EC 1.13.11.27
   O2 + p-hydroxyphenylpyruvate → CO2 + Homogentisate  (cytosol)
   Genes: Cyan8802_2705

8. 1,4-dihydroxy-2-naphthoate phytyltransferase, EC 2.5.1.-
   NAD + 1-4-Dihydroxy-2-naphthoate + Phytyl diphosphate ⇌ NADH + CO2 + PPi + Demethylphylloquinone  (cytosol)
   Genes: Cyan8802_1548

9. demethylphylloquinone methyltransferase, EC 2.1.1.-
   S-Adenosyl-L-methionine + Demethylphylloquinone → H+ + S-Adenosyl-homocysteine + Vitamin K1  (cytosol)
   Genes: Cyan8802_2427 or Cyan8802_2268 or Cyan8802_2413 or Cyan8802_2128 or Cyan8802_3610

10. S-adenosyl-L-methionine:gamma-tocopherol 5-O-methyltransferase, EC 2.1.1.95
   S-Adenosyl-L-methionine + gamma-Tocopherol → H+ + S-Adenosyl-homocysteine + Vitamin E  (cytosol)
   Genes: Cyan8802_0335

11. rxn07335, EC 2.1.1.95
   S-Adenosyl-L-methionine + delta-Tocopherol → H+ + S-Adenosyl-homocysteine + beta-Tocopherol  (cytosol)
   Genes: Cyan8802_0335

Subsystem: Ubiquinone and other terpenoid-quinone biosynthesis